estrone sulfate
Oryctolagus cuniculus, Comparative Toxicogenomics Database, MeSH C017296

Interactions in context:
- EGF protein promotes the reaction [SLC22A8 protein results in increased uptake of estrone sulfate] (PMID 15238352)
- N-(2-(4-bromocinnamylamino)ethyl)-5-isoquinolinesulfonamide inhibits the reaction [EGF protein promotes the reaction [SLC22A8 protein results in increased uptake of estrone sulfate]] (PMID 15238352)
- PTGS1 protein promotes the reaction [EGF protein promotes the reaction [SLC22A8 protein results in increased uptake of estrone sulfate]] (PMID 15238352)
- SC 560 inhibits the reaction [EGF protein promotes the reaction [SLC22A8 protein results in increased uptake of estrone sulfate]] (PMID 15238352)
- PTGS1 protein promotes the reaction [SLC22A8 protein results in increased uptake of estrone sulfate] (PMID 15238352)
- [estrone sulfate co-treated with p-Aminohippuric Acid] inhibits the reaction [SLC22A6 protein results in increased uptake of ochratoxin A] (PMID 15251863)
- bisindolylmaleimide I inhibits the reaction [Phenylephrine inhibits the reaction [SLC22A8 protein results in increased uptake of estrone sulfate]] (PMID 15238352)
- bisindolylmaleimide I inhibits the reaction [Tetradecanoylphorbol Acetate inhibits the reaction [SLC22A8 protein results in increased uptake of estrone sulfate]] (PMID 15238352)
- Bucladesine promotes the reaction [SLC22A8 protein results in increased uptake of estrone sulfate] (PMID 15238352)
- Dinoprostone promotes the reaction [SLC22A8 protein results in increased uptake of estrone sulfate] (PMID 15238352)
- [estrone sulfate co-treated with p-Aminohippuric Acid] inhibits the reaction [SLC22A8 protein results in increased uptake of ochratoxin A] (PMID 15251863)
- estrone sulfate inhibits the reaction [SLC22A8 protein results in increased uptake of Cimetidine] (PMID 15251863)
- N-(2-(4-bromocinnamylamino)ethyl)-5-isoquinolinesulfonamide inhibits the reaction [Bucladesine promotes the reaction [SLC22A8 protein results in increased uptake of estrone sulfate]] (PMID 15238352)
- N-(2-(4-bromocinnamylamino)ethyl)-5-isoquinolinesulfonamide inhibits the reaction [Dinoprostone promotes the reaction [SLC22A8 protein results in increased uptake of estrone sulfate]] (PMID 15238352)
- Phenylephrine inhibits the reaction [SLC22A8 protein results in increased uptake of estrone sulfate] (PMID 15238352)
- SLC22A8 protein results in increased uptake of estrone sulfate (PMID 15238352, 15251863)
- Tetradecanoylphorbol Acetate inhibits the reaction [SLC22A8 protein results in increased uptake of estrone sulfate] (PMID 15238352)
